potassium superoxide
Mus musculus, Comparative Toxicogenomics Database, MeSH C039316

Potassium superoxide results in increased activity of protein:
- Mpo (PMID 25714890)

Potassium superoxide results in increased expression of mRNA:
- Ptgs2 (PMID 25714890)

Interactions in context:
- Celecoxib inhibits the reaction [potassium superoxide results in increased expression of PTGS2 mRNA] (PMID 25714890)

Effects on cell and tissue processes:
- potassium superoxide results in decreased glutathione biosynthetic process, in Skin (PMID 25714890)
- Quercetin inhibits the reaction [potassium superoxide results in decreased glutathione biosynthetic process], in Skin (PMID 25714890)
- potassium superoxide results in increased leukocyte migration involved in inflammatory response, in Peritoneal Cavity (PMID 25714890)
- Quercetin inhibits the reaction [potassium superoxide results in increased leukocyte migration involved in inflammatory response], in Peritoneal Cavity (PMID 25714890)
